Possible Homo sapiens genes, matched automatically to the figure's text: CASP4, BAX, CASP3, PIK3CD, PIK3CG, PIK3R4, AKT3, AKT1, AKT2, CASP6, CASP5, PIK3R3, CASP2, CASP9, CASP7, CASP8, BIRC5, BCL2, CASP12, PIK3CA, PIK3CB, CASP1, PIK3R6, PIK3R5, CASP14, CASP10

Caption: Nicotine may interact with α5-nAChR on the surface of gastric cancer cells, then activate AKT signaling pathway and up-regulate Survivin and Bcl-2 expressions to prevent cisplatin-induced apoptosis.
Paper: Nicotine Inhibits Cisplatin-Induced Apoptosis via Regulating α5-nAChR/AKT Signaling in Human Gastric Cancer Cells. Yanfei Jia, et al. PLoS One. 2016;11(2):e0149120. PMC4765889, Fig 5
Pathway figure: Nicotine Inhibits Cisplatin-Induced Apoptosis via Regulating A5-nAChR/AKT Signaling in Human Gastric Cancer Cells
